Organism: Homo sapiens

Regulation collected from pathway and interaction resources:
1. UBE3A (Ubiquitin-protein ligase E3A) activates [this gene product] [HINT, HPRD, Lit-BM-17, SPIKE, Wang; PMID 8576257, 9153201, 16713569]
2. RPS27A+UBA1 complex activates [this gene product] [SIGNOR; PMID 34199813]
3. RPS27A+UBA6 complex activates [this gene product] [SIGNOR; PMID 34199813]
4. UBA1+UBA52 complex activates [this gene product] [SIGNOR; PMID 34199813]
5. UBA1+UBB complex activates [this gene product] [SIGNOR; PMID 34199813]
6. UBA1+UBC complex activates [this gene product] [SIGNOR; PMID 34199813]
7. UBA52+UBA6 complex activates [this gene product] [SIGNOR; PMID 34199813]
8. UBA6+UBB complex activates [this gene product] [SIGNOR; PMID 34199813]
9. UBA6+UBC complex activates [this gene product] [SIGNOR; PMID 34199813]
10. Signalling regulators without a cited paper, each activates [this gene product]: ADRM1, ANAPC1, ANAPC10, ANAPC2, ANAPC4, ANAPC5, CCNB1, CDC16, CDC23, CDC26, CDC27, CDK1, FZR1, HSPB1, IDE, PAAF1, PLK1, POMP, PSMA1, PSMA2, PSMA3, PSMA4, PSMA5, PSMA6, PSMA7, PSMA8, PSMB1, PSMB10, PSMB11, PSMB2, PSMB3, PSMB4, PSMB5, PSMB6, PSMB7, PSMB8, PSMB9, PSMC1, PSMC2, PSMC3, PSMC4, PSMC5, PSMC6, PSMD1, PSMD10, PSMD11, PSMD12, PSMD13, PSMD14, PSMD2, PSMD3, PSMD4, PSMD5, PSMD6, PSMD7, PSMD8, PSMD9, PSME1, PSME2, PSME3, PSME4, PSMF1, RAD23B, SEM1, SLC10A2, TRIP12, UBE3C, UBQLN1, UBR1, UBXN1, UCHL5 [Wang]
11. Binding partners, no direction known: BRCA1 [HINT, Lit-BM-17; PMID 17873885, 19712108, 21965653]; CNOT4 [HINT, HPRD, Lit-BM-17; PMID 11823428, 15001359]; IPO11 [HINT, Lit-BM-17; PMID 11032817, 15545318]; MID1 [HINT, Lit-BM-17, SPIKE; PMID 21143188, 25207814, 19549727]; MUL1 [HINT, SPIKE; PMID 28763789, 19690564]; NEDD4 [HINT, HPRD; PMID 17013377, 18287095, 23603909, 24831002, 28300060, 33962630, 9990509]; NEDD4L [HINT, HPRD; PMID 28972136, 33282879, 8576257]; OTUB1 [HINT, IntAct, Lit-BM-17, SPIKE; PMID 26752685, 32049508, 33961781, 19549727]; PAEP [HPRD, SPIKE; PMID 16169070]; RLIM [HINT, SPIKE; PMID 29235476, 19549727]; RNF11 [Lit-BM-17, SPIKE; PMID 19549727]; RNF114 [HINT, SPIKE; PMID 28625874, 19549727]; RNF130 [HINT, Lit-BM-17; PMID 16549277, 19690564]; RNF14 [HINT, HPRD, Lit-BM-17, SPIKE; PMID 11322894, 19549727]; RNF181 [HINT, Lit-BM-17, SPIKE; PMID 26711259, 19690564]; RNF25 [HINT, IntAct, Lit-BM-17; PMID 33961781, 19549727, 19690564]; RNF4 [BioGRID, HINT, Lit-BM-17, SPIKE; PMID 30282802, 25960396, 19549727]; RNF5 [HPRD, Lit-BM-17, SPIKE; PMID 14667819, 19549727, 17145710]; RNF8 [HPRD, Lit-BM-17, SPIKE; PMID 11322894, 20023648]; TRIM2 [HINT, SPIKE; PMID 36481767, 19549727]; TRIM32 [HINT, Lit-BM-17; PMID 16816390, 21143188, 31028095, 19349376]; TRIM39 [Lit-BM-17, SPIKE; PMID 19549727, 22493164]; UBA1 [BioGRID, HINT; PMID 16428300, 29034082, 17597759, 22069333, 25260751, 25527291, 27425610, 34739193, 36563856, 8576257]; UBOX5 [HPRD, SPIKE; PMID 11274149, 19549727]; XIAP [HINT, Lit-BM-17, SPIKE; PMID 21113135, 19549727]; ZNG1E [HPRD, SPIKE; PMID 16169070, 17145710]; ZNRF1 [IntAct, Lit-BM-17, SPIKE; PMID 19549727, 19690564]

Intercellular roles and location: intracellular

Target: UBE2E1
Identifier: P51965
Protein name: Ubiquitin-conjugating enzyme E2 E1